RGS6: pathway-derived functional interactions
Reactome functional interaction network. Organism: Homo sapiens.

- RGS6 acts on [activation, catalysis, same complex, shared input] GNAI1, GNAI2, GNAI3.
- RGS6 acts on [activation, same complex, shared input] GNAT3.
- RGS6 acts on [catalysis] GNAO1.